Organism: Homo sapiens

Regulation collected from pathway and interaction resources:
1. Binding partners, no direction known: SUMO1 [HPRD, SPIKE; PMID 16189514, 17145710]

Intercellular roles and location: intracellular

Target: MFI
Identifier: Q8NCR3
Protein name: Protein MFI